MNXR173184: Epimelibiose galactohydrolase

Reaction: alpha-D-mannopyranose + alpha-D-galactose = Epimelibiose + H2O
Mass and charge balanced.
EC numbers: 3.2.1.22 (alpha-galactosidase)

The same reaction in each source database:
- ModelSEED rxn15179 (Epimelibiose galactohydrolase; R01329): H2O + Epimelibiose = alpha-D-Galactose + alpha-D-Mannose
